Organism: Homo sapiens

Ligands in cell-cell communication lists:
1. [this receptor] (T-lymphocyte surface antigen Ly-9): listed by ConnectomeDB2025, ICELLNET v2, connectomeDB2020; plasma membrane ligand; PMID 16365421, 15905546
2. TNFRSF17 (Tumor necrosis factor receptor superfamily member 17): listed by Cellinker (via LIANA)

Receptor: LY9
Protein name: T-lymphocyte surface antigen Ly-9